Reaction: Nicotinate + Glycine + ATP <=> Nicotinurate + AMP + Diphosphate
KEGG reaction R01723

[Equation]
Nicotinate + Glycine + ATP <=> Nicotinurate + AMP + Diphosphate

[Compounds]
ATP (C00002, C10H16N5O13P3)
Diphosphate (C00013, H4P2O7)
AMP (C00020, C10H14N5O7P)
Glycine (C00037, C2H5NO2)
Nicotinate (C00253, C6H5NO2)
Nicotinurate (C05380, C8H8N2O3)

[Substrate-product pairs]
Glycine / Nicotinurate (RC00096)
Nicotinate / Nicotinurate (RC00162)

[Pathways]
Nicotinate and nicotinamide metabolism (map00760)

[Comment]
multi-step reaction (similar to R01422+R02452)
intermediate (Nicotinoyl-CoA)
